PTPN23: innate immunity interactions
Curated in InnateDB. Organism: Homo sapiens.

- PTPN23 interacts with Grap2 (physical association). pull down, T cell, T-lymphocyte cell line, PMID 19523899